Lipoprotein biosynthesis (diacylglyceryl transfer) in Prochlorococcus marinus (strain MIT 9215)

Class: Protein modification

Member: Phosphatidylglycerol--prolipoprotein diacylglyceryl transferase, gene lgt (P9215_05401), UniProt A8G3H5, EC 2.5.1.145
  L-cysteinyl-[prolipoprotein] + a 1,2-diacyl-sn-glycero-3-phospho-(1'-sn-glycerol) = an S-1,2-diacyl-sn-glyceryl-L-cysteinyl-[prolipoprotein] + sn-glycerol 1-phosphate + H(+) [RHEA:56712]
  Location: Cell inner membrane; Multi-pass membrane protein
  Function: Catalyzes the transfer of the diacylglyceryl group from phosphatidylglycerol to the sulfhydryl group of the N-terminal cysteine of a prolipoprotein, the first step in the formation of mature lipoproteins.
  Evidence for the pathway: by sequence model
